glyceraldehyde-3-phosphate dehydrogenase (NAD(P)+) (phosphorylating) (EC 1.2.1.59): catalytic mechanism

Archaebacterial glyceraldehyde-3-phosphate dehydrogenase is able to catalyse the conversion of glycerate-1-3-bisphophate to glyceraldehyde-3-phosphate using NADPH or NADH as the cofactor. It displays homology with the family of GAPDH dehydrogenases including both bacterial and human forms, but is unique in its resistance to extremes of temperature.
Reference protein: Glyceraldehyde-3-phosphate dehydrogenase, gap (P10618) of Methanothermus fervidus
Reaction: hydrogenphosphate (CHEBI:43474) + D-glyceraldehyde 3-phosphate(2-) (CHEBI:59776) + NAD(1-) (CHEBI:57540) => 3-phosphonato-D-glyceroyl phosphate(4-) (CHEBI:57604) + hydron (CHEBI:15378) + NADH(2-) (CHEBI:57945)

Mechanism proposal 1 (rating 3 of 3): The reaction proceeds via initial nucleophilic addition-elimination by cysteine on glycerate-1-3-bisphosphate resulting in the thioacyl enzyme intermediate. Hydride transfer to the intermediate from the cofactor results in a further hemithiolaceto enzyme intermediate, with protonation by histidine stabilising this state. Collapse of this intermediate results in the product being released.
Step 1. His219 decreases the pKa of Cys140 and deprotonates the thiol group.
Step 2. Cys140 attacks D-glyceraldehyde in a nucleophilic bimolecular addition reaction.
Step 3. A hydride is transferred from the thioacyl enzyme intermediate to NAD and the tetrahedral intermediate collapses. Hydride transfer is promoted by His219, either as a base catalyst or as a stabilizer of the deprotonated hemithioacetal intermediate.
Step 4. The phosphate attacks the intermediate in a nucleophilic addition reaction.
Step 5. The tetrahedral intermediate collapses, forming the product and eliminating Cys140.
Step 6. In an inferred step the native state of the active site is regenerated after proton transfer to Cys140 and from His219.
Chemical components: bimolecular nucleophilic addition, enzyme-substrate complex formation, inferred reaction step, overall product formed, native state of enzyme regenerated, hydride transfer, enzyme-substrate complex cleavage, aromatic bimolecular nucleophilic addition, unimolecular elimination by the conjugate base, intermediate collapse, cofactor used, overall reactant used, intermediate formation, proton transfer
References: The crystal structure of d-glyceraldehyde-3-phosphate dehydrogenase from the hyperthermophilic archaeon Methanothermus fervidus in the presence of NADP+ at 2.1 Å resolution (PMID:10715215)

Catalytic residues:
- Cys140 (Cys140 in PDB 1cf2 chain P, CATH 3.30.360.10): covalently attached, nucleofuge, nucleophile, proton acceptor, proton donor
- His219 (His219 in PDB 1cf2 chain P, CATH 3.30.360.10): electrostatic stabiliser, modifies pKa, proton acceptor, proton donor
